# S-adenosylmethionine permease SAM3 (SAM3, YPL274W, UniProt Q08986); also called S-adenosylmethionine metabolism protein 3

Organism: Saccharomyces cerevisiae S288C
Location: Membrane; Multi-pass membrane protein. Endoplasmic reticulum
General function: Involved in transport
Specific function: High-affinity S-adenosylmethionine permease, required for utilization of S-adenosylmethionine as a sulfur source

## Metabolites
Spermidine; S-Adenosyl-L-methionine; hydron

## Gene Ontology
Component: membrane; membrane part; intrinsic to membrane; integral to membrane; cell part
Function: transporter activity; transmembrane transporter activity; active transmembrane transporter activity; amine transmembrane transporter activity; amino acid transmembrane transporter activity
Process: amine transport; amino acid transport; transmembrane transport; establishment of localization; transport

## References
PMID 9169875, PMID 10497160, PMID 14562095, PMID 14562106, PMID 15665377, PMID 16847258